MNXR203764: reaction in the MetaNetX namespace

Reaction: diphosphate (MNXM11) + 4'-adenylylribostamycin (MNXM1412665) = ATP (MNXM3) + ribostamycin (MNXM89227)
Mass and charge balanced.
Compounds:
- diphosphate (MNXM11; chebi:33019), HO7P2, charge -3, SMILES [H]OP(=O)([O-])OP(=O)([O-])[O-]
- 4'-adenylylribostamycin (MNXM1412665; chebi:233204), C27H49N9O16P, charge 3, SMILES NC1=NC=NC2=C1N=CN2[C@@H]1O[C@H](COP(=O)([O-])O[C@H]2[C@H](O)[C@@H]([NH3+])[C@@H](O[C@H]3[C@H](O[C@@H]4O[C@H](CO)[C@@H](O)[C@H]4O)[C@@H](O)[C@H]([NH3+])C[C@@H]3[NH3+])O[C@@H]2C[NH3+])[C@@H](O)[C@H]1O
- ATP (MNXM3; chebi:30616), C10H12N5O13P3, charge -4, SMILES NC1=NC=NC2=C1N=CN2[C@@H]1O[C@H](COP(=O)([O-])OP(=O)([O-])OP(=O)([O-])[O-])[C@@H](O)[C@H]1O
- ribostamycin (MNXM89227; chebi:65028), C17H38N4O10, charge 4, SMILES [NH3+]C[C@H]1O[C@H](O[C@H]2[C@H](O[C@@H]3O[C@H](CO)[C@@H](O)[C@H]3O)[C@@H](O)[C@H]([NH3+])C[C@@H]2[NH3+])[C@H]([NH3+])[C@@H](O)[C@@H]1O

The same reaction in each source database:
- Rhea 83683: ribostamycin + ATP = 4'-adenylylribostamycin + diphosphate
